Organism: Homo sapiens

Regulation collected from pathway and interaction resources:
ADRB2 (Beta-2 adrenergic receptor) acts on [this gene product] [Cellinker; PMID 28298427]
SND1 (Staphylococcal nuclease domain-containing protein 1) inhibits [this gene product] [SIGNOR; PMID 26997225]
AR (Androgen receptor) regulates transcription of [this gene product] [HTRIdb; PMID 20610535]
PPARA (Peroxisome proliferator-activated receptor alpha) induces transcription of [this gene product] [ExTRI, NTNU.Curated; PMID 18288265]
Binding partners, no direction known: CHGB [HPRD, SPIKE; PMID 16169070]

Intercellular roles and location: adhesion, cell adhesion, intracellular, plasma membrane, receptor

Target: MGLL
Identifier: Q99685
Protein name: Monoglyceride lipase